Regulated entity: THRA
Type: protein
Organism: Homo sapiens
Identifier: P10827
Protein name: Thyroid hormone receptor alpha

Curated causal relations that act on it:
- 3,3',5'-triiodothyronine (small molecule) up-regulates the activity of THRA by binding.
  Evidence (PMID 29407449; Homo sapiens, hypophysis): T3 binds its receptor (TR) in the nucleus. TRs are ligand-dependent transcription factors belonging to the type II group of NHRs. TRs are encoded by two genes, Thra and Thrb.
- RAR (protein family: RARA, RARB, RARG) up-regulates THRA by binding.
  Evidence (PMID 15650024; Homo sapiens; inferred from 70% family members): We report that the retinoic acid receptors (rars), a distinct class of nuclear receptors, are also efficient heterodimer partners for trs.
- RARA (Retinoic acid receptor alpha) up-regulates THRA by binding.
  Evidence (PMID 15650024; Homo sapiens): We report that the retinoic acid receptors (rars), a distinct class of nuclear receptors, are also efficient heterodimer partners for trs.
- RARB (Retinoic acid receptor beta) up-regulates THRA by binding.
  Evidence (PMID 15650024; Homo sapiens): We report that the retinoic acid receptors (rars), a distinct class of nuclear receptors, are also efficient heterodimer partners for trs
- RARG (Retinoic acid receptor gamma) up-regulates THRA by binding.
  Evidence (PMID 15650024; Homo sapiens): We report that the retinoic acid receptors (rars), a distinct class of nuclear receptors, are also efficient heterodimer partners for trs
- RXRA (Retinoic acid receptor RXR-alpha) up-regulates THRA by binding.
  Evidence (PMID 10976919; Homo sapiens): Like many receptors belonging to the superfamily of steroid/thyroid nuclear receptors, thyroid hormone receptors (trs) bind to specific th-dna responsive elements (tre) upstream of target gene in heterodimeric complex with the 9-cis retinoid acid receptor (rxr).
- RXRB (Retinoic acid receptor RXR-beta) up-regulates THRA by binding.
  Evidence (PMID 10976919; Homo sapiens): Like many receptors belonging to the superfamily of steroid/thyroid nuclear receptors, thyroid hormone receptors (trs) bind to specific th-dna responsive elements (tre) upstream of target gene in heterodimeric complex with the 9-cis retinoid acid receptor (rxr
- TRIP11 (Thyroid receptor-interacting protein 11) up-regulates THRA by binding.
  Evidence (PMID 9256431; Homo sapiens): Trip230 binds to rb independently of thyroid hormone while it forms a complex with tr in a thyroid hormone-dependent manner. Ectopic expression of the protein trip230 in cells, but not a mutant form that does not bind to tr, enhances specifically tr-dependent transcriptional activity.
- 3,3',5'-triiodothyronine (small molecule) up-regulates the activity of THRA by chemical activation.
  Evidence (PMID 2158622; Rattus norvegicus, liver): We determined the affinity for T3 and analog binding characteristics of the translational products of c-erbA a- and /3-probes together with hepatic nuclear extracts.
- D-thyroxine (small molecule) up-regulates the activity of THRA by chemical activation.
  Evidence (PMID 6777394; Homo sapiens): The high levels of circulating D-T4 and presumably of circulating D-T3 originating from the peripheral conversion of D-T4 achieved after the chronic administration of D-T4 (Choloxin) may be responsible for a high degree of saturation of the human pituitary nuclear T3 receptors, thus resulting in the suppression of the TRH-induced TSH response.
- L-thyroxine (small molecule) up-regulates the activity of THRA by chemical activation.
  Evidence (PMID 2158622; Rattus norvegicus, liver): We determined the affinity for T3 and analog binding characteristics of the translational products of c-erbA a- and /3-probes together with hepatic nuclear extracts.
- NR0B2 (Nuclear receptor subfamily 0 group B member 2) represses the expression of THRA by transcriptional regulation (indirect).
  Evidence (PMID 11368516; Homo sapiens): Shp (short heterodimer partner) is an orphan nuclear receptor lacking a dna binding domain that interacts with nuclear receptors (nr) including thyroid receptor (tr), retinoic acid receptors (rar and rxr), and estrogen receptors alpha and beta (eralpha and erbeta). Shp acts as a negative regulator of these receptors by inhibiting dna binding and transcriptional activation.